Metabolic reprogramming in RCC
The Complex Interplay between Metabolic Reprogramming and Epigenetic Alterations in Renal Cell Carcinoma. Ana Lameirinhas, et al. Genes (Basel). 2019 Apr;10(4):264. PMC6523766, Figure 2

Metabolic reprogramming in RCC. RCCs are characterized by a high glycolytic phenotype with increased lactate production, where glucose is the major energy source. Pentose phosphate pathway, fatty acid synthesis and glutaminolysis are also increased to sustain nucleotides, amino acids and lipids biosynthesis. In contrast, TCA cycle activity is decreased in these tumors. In the scheme proteins that were found upregulated in RCC are labeled red, while downregulated proteins are labeled blue. Abbreviations: ACC, Acetyl-coenzyme A carboxylase; Acetyl-CoA, Acetyl-coenzyme A; ALDO, Fructose-bisphosphate aldolase; ENO, Enolase; FAS, Fatty acid synthase; G6PD, Glucose-6-phosphate dehydrogenase; GAPDH, Glyceraldehyde-3-phosphate dehydrogenase; GLS, Glutaminase; GPI, Glucose phosphatase isomerase; HK, Hexokinase; IDH, Isocitrate dehydrogenase; MCT, Monocarboxylate transporter; OAA, Oxaloacetate; PDH, Pyruvate dehydrogenase; PDK, Pyruvate dehydrogenase kinase; PFK, 6-phosphofructokinase; PGK, Phosphoglycerate kinase; PKM, Pyruvate kinase M; SLC1A5, Solute carrier family 1 member 5; TCA, Tricarboxylic acid cycle; α-KG, Alpha-ketoglutarate.

Possible Homo sapiens genes, matched automatically to the figure's text: G6PD, GPI, FAS, GAPDH, PGK1, FH, LDHA, GLS, SDHB, SLC1A5
